Reaction: 3 malonyl-CoA (MNXM1106093) + dihydro-4-coumaroyl-CoA (MNXM8982) = 3 CO2 (MNXM13) + 4 CoA (MNXM727276) + (2S)-naringenin (MNXM738152)
Not balanced or not checked.
Compounds:
- malonyl-CoA (MNXM1106093; chebi:57384), C24H33N7O19P3S, charge -5, SMILES CC(C)(COP(=O)([O-])OP(=O)([O-])OC[C@H]1O[C@@H](N2C=NC3=C2N=CN=C3N)[C@H](O)[C@@H]1OP(=O)([O-])[O-])[C@@H](O)C(=O)NCCC(=O)NCCSC(=O)CC(=O)[O-]
- dihydro-4-coumaroyl-CoA (MNXM8982; chebi:140639), C30H40N7O18P3S, charge -4, SMILES CC(C)(COP(=O)([O-])OP(=O)([O-])OC[C@H]1O[C@@H](N2C=NC3=C2N=CN=C3N)[C@H](O)[C@@H]1OP(=O)([O-])[O-])[C@@H](O)C(=O)NCCC(=O)NCCSC(=O)CCC1=CC=C(O)C=C1
- CO2 (MNXM13; chebi:16526), CO2, charge 0, SMILES O=C=O
- CoA (MNXM727276; chebi:57287), C21H32N7O16P3S, charge -4, SMILES CC(C)(COP(=O)([O-])OP(=O)([O-])OC[C@H]1O[C@@H](N2C=NC3=C2N=CN=C3N)[C@H](O)[C@@H]1OP(=O)([O-])[O-])[C@@H](O)C(=O)NCCC(=O)NCCS
- (2S)-naringenin (MNXM738152; chebi:17846), C15H12O5, charge 0, SMILES O=C1C[C@@H](C2=CC=C(O)C=C2)OC2=CC(O)=CC(O)=C12

The same reaction in each source database:
- ModelSEED: H+ + 3 Malonyl-CoA + 4-hydroxydihydrocinnamoyl-CoA = 4 CoA + 3 CO2 + Naringenin

Names: RXN-11473.c

Source identifiers: ModelSEED rxn28195
MetaNetX MNXR178226
